LRIG3 (Homo sapiens): relations recorded in Comparative Toxicogenomics Database
Pathway Commons computed the links between genes from records about chemicals. Many just mean that two genes share a chemical or a treatment in the cited papers.

LRIG3 has its expression controlled by NOG [PMID 27188386]; PIK3CA [PMID 20453058].
LRIG3 is affected by 2,3,7,8-tetrachlorodibenzodioxine [PMID 23152189]; Copper [PMID 20971185]; S-(1,2-dichlorovinyl)-L-cysteine [PMID 35811015]; acrylamide [PMID 32763439]; aflatoxin B1 [PMID 27153756]; aristolochic acid A [PMID 33212167]; benzo[a]pyrene [PMID 21632981]; bisphenol A [PMID 25047013, 25181051]; calcitriol [PMID 16002434]; cobalt dichloride [PMID 19320972]; copper(II) sulfate [PMID 19549813]; cyclosporin A [PMID 27989131]; dorsomorphin [PMID 27188386]; doxorubicin [PMID 29803840]; fonofos [PMID 22847954]; formaldehyde [PMID 20655997]; lead(0) [PMID 28903495]; leflunomide [PMID 28988120]; melphalan [PMID 22363485]; nickel sulfate [PMID 22714537]; paracetamol [PMID 29067470]; parathion [PMID 22847954]; potassium chromate [PMID 22714537]; quercetin [PMID 21632981]; resorcinol [PMID 22623647].
LRIG3 is affected by terbufos [PMID 22847954]; trichostatin A [PMID 24935251, 26272509, 27188386]; valproic acid [PMID 23179753, 24383497, 26272509, 27188386, 28001369, 29154799].